One subsystem of Berzins2022 - Crypthecodinium cohnii medium scale model (BioModels MODEL2112300001), a genome-scale metabolic model of Crypthecodinium cohnii: 1 reaction.

1. Triose-phosphate isomerase, EC 5.3.1.1
   D-Glyceraldehyde 3-phosphate <=> Glycerone phosphate  (cytoplasm)
   Note: Included by getKEGGModelForOrganism (using HMMs)

Subsystem: Fructose and mannose metabolism